HIV Tat to intrinsic apoptotic pathway
KEGG network element N00450, Homo sapiens
Type: Pathogen

Definition
Tat -> BAX

Steps
Step 1: Tat (tat) activates BAX.

Perturbants
K19258 (Tat)  tat; HIV-1 protein Tat

Genes
BAX; BCL2 associated X, apoptosis regulator (GeneID 581)

Network maps
Apoptosis (nt06524)
Human immunodeficiency virus 1 (HIV-1) (nt06161)

Pathways
Human immunodeficiency virus 1 infection (hsa05170)

Diseases
HIV infection (H01563)

References
Abbas W and Herbein G. T-Cell Signaling in HIV-1 Infection. Open Virol J 7:57-71 (2013) doi:10.2174/1874357920130621001
Cummins NW and Badley AD. Mechanisms of HIV-associated lymphocyte apoptosis: 2010. Cell Death Dis 1:e99 (2010) doi:10.1038/cddis.2010.77
Gougeon ML. Apoptosis as an HIV strategy to escape immune attack. Nat Rev Immunol 3:392-404 (2003) doi:10.1038/nri1087
Fevrier M et al. CD4+ T cell depletion in human immunodeficiency virus (HIV) infection: role of apoptosis. Viruses 3:586-612 (2011) doi:10.3390/v3050586
